6-phosphonatooxy-D-gluconate (Homo sapiens): relations recorded in Recon X
These relations were computed from reaction records, so a cited paper may support only one of the underlying steps.

6-phosphonatooxy-D-gluconate is produced from 6-O-phosphonato-D-glucono-1,5-lactone(2-) [PMID 2156506, 4382012, 10349511, 12831846, 13575411]; D-gluconate [PMID 10978316].
6-phosphonatooxy-D-gluconate is used to produce ATP(4-) [PMID 10978316]; D-gluconate [PMID 10978316]; alpha-D-ribofuranose 5-phosphate [PMID 2156506, 4382012, 8978909, 13575411].
6-phosphonatooxy-D-gluconate reacts with ADP [PMID 10978316].